2-Demethylmenaquinone 8 (cpd15352) in ModelSEED biochemistry

formula C50H70O2, charge 0, mass 702.0; SMILES CC(C)=CCC/C(C)=C/CC/C(C)=C/CC/C(C)=C/CC/C(C)=C/CC/C(C)=C/CC/C(C)=C/CC/C(C)=C/CC1=CC(=O)c2ccccc2C1=O; InChIKey GDUBPWSFXUAETN-AENDIINCSA-N

Synonyms: (all-E)-2-(3,7,11,15,19,23,27,31-octamethyl-2,6,10,14,18,22,26,30-dotriacontaoctaenyl)-1,4-naphthalenedione; 2-[(2E,6E,10E,14E,18E,22E,26E)-3,7,11,15,19,23,27,31-octamethyldotriaconta-2,6,10,14,18,22,26,30-octaen-1-yl]naphthalene-1,4-dione; 2-demethylmenaquinone-8; DMK-8; demethylmenaquinone; demethylmenaquinone 8; demethylmenaquinone-8

MetaCyc DEMETHYLMENAQUINONE; ChEBI 48455; BiGG 2dmmq8

Formed in:
- DMSO + 2-Demethylmenaquinol 8 => H2O + Methyl sulfide + 2-Demethylmenaquinone 8 (rxn08356)
- DMSO [inside] + 2-Demethylmenaquinol 8 [outside] => H2O [inside] + Methyl sulfide [inside] + 2-Demethylmenaquinone 8 [outside] (rxn08357)
- Fumarate + 2-Demethylmenaquinol 8 <=> Succinate + 2-Demethylmenaquinone 8 (rxn08528, EC 1.3.99.1)
- H+ + (CH3)3NO + 2-Demethylmenaquinol 8 => H2O + (CH3)3N + 2-Demethylmenaquinone 8 (rxn09315)
- H+ [inside] + (CH3)3NO [inside] + 2-Demethylmenaquinol 8 [outside] => H2O [inside] + (CH3)3N [inside] + 2-Demethylmenaquinone 8 [outside] (rxn09316)
- 1-4-Dihydroxy-2-naphthoate + Farnesylfarnesylgeraniol => CO2 + PPi + H+ + 2-Demethylmenaquinone 8 (rxn10093)
- 2-Demethylmenaquinol 8 + Acceptor <=> 2-Demethylmenaquinone 8 + Donor-H2 (rxn21451)
- H2S2O3 [inside] + 2-Demethylmenaquinol 8 [outside] <=> H+ [inside] + Sulfite [inside] + H2S [inside] + 2-Demethylmenaquinone 8 [outside] (rxn30530)
- H+ + Nitrate + 2-Demethylmenaquinol 8 => H2O + Nitrite + 2-Demethylmenaquinone 8 (rxn37045, EC 1.7.5.1)
- O2 + Methane + 2-Demethylmenaquinol 8 => H2O + Methanol + 2-Demethylmenaquinone 8 (rxn37115, EC 1.14.18.3)
Consumed in:
- Glycerol-3-phosphate + 2-Demethylmenaquinone 8 <=> Glycerone-phosphate + 2-Demethylmenaquinol 8 (rxn08558, EC 1.1.5.3, 1.1.99.5)
- Glycolate + 2-Demethylmenaquinone 8 <=> Glyoxalate + 2-Demethylmenaquinol 8 (rxn08657)
- 2 H+ [inside] + H2 [inside] + 2-Demethylmenaquinone 8 [inside] => 2 H+ [outside] + 2-Demethylmenaquinol 8 [inside] (rxn08736, EC 1.18.99.1)
- NADH [inside] + 4 H+ [inside] + 2-Demethylmenaquinone 8 [inside] <=> NAD [inside] + 3 H+ [outside] + 2-Demethylmenaquinol 8 [inside] (rxn08974, EC 1.6.5.3)
- NADH + H+ + 2-Demethylmenaquinone 8 <=> NAD + 2-Demethylmenaquinol 8 (rxn08976, EC 1.6.5.2, 1.6.5.3)
- NADPH + H+ + 2-Demethylmenaquinone 8 <=> NADP + 2-Demethylmenaquinol 8 (rxn08979, EC 1.6.5.2, 1.6.99.6)
- S-Adenosyl-L-methionine + 2-Demethylmenaquinone 8 <=> S-Adenosyl-homocysteine + H+ + Menaquinone 8 (rxn10094)
- NADH [inside] + 3.8 H+ [inside] + 2-Demethylmenaquinone 8 [inside] <=> NAD [inside] + 2.8 H+ [outside] + 2-Demethylmenaquinol 8 [inside] (rxn10124, EC 1.6.5.3)
- S-Adenosyl-L-methionine + H+ + 2-Demethylmenaquinone 8 => S-Adenosyl-homocysteine + Menaquinol 8 (rxn10851)
- Quinate + 2-Demethylmenaquinone 8 <=> 5-Dehydroquinate + 2-Demethylmenaquinol 8 (rxn35594, EC 1.1.5.8)
- H+ + Reduced nicotinamide riboside + 2-Demethylmenaquinone 8 <=> N-Ribosylnicotinamide + 2-Demethylmenaquinol 8 (rxn35610, EC 1.10.99.2)
- H2O + Phenylacetyl-CoA + 2 2-Demethylmenaquinone 8 <=> Phenylglyoxylyl-CoA + 2 2-Demethylmenaquinol 8 (rxn35637, EC 1.17.5.1)
- 2 H2S2O3 + 2-Demethylmenaquinone 8 <=> Tetrathionate + 2-Demethylmenaquinol 8 (rxn35653, EC 1.8.5.2)
- H2O + D-Alanine + 2-Demethylmenaquinone 8 <=> NH3 + Pyruvate + 2-Demethylmenaquinol 8 (rxn36672, EC 1.4.5.-)
- S-Dihydroorotate + 2-Demethylmenaquinone 8 <=> Orotate + 2-Demethylmenaquinol 8 (rxn36697, EC 1.3.5.2)
- D-Lactate + 2-Demethylmenaquinone 8 <=> Pyruvate + 2-Demethylmenaquinol 8 (rxn36706, EC 1.1.-.-)
- L-Malate + 2-Demethylmenaquinone 8 <=> Oxaloacetate + 2-Demethylmenaquinol 8 (rxn36759, EC 1.1.5.4)
- Formate + H+ + 2-Demethylmenaquinone 8 => CO2 + 2-Demethylmenaquinol 8 (rxn37049, EC 1.1.5.6)
- 9,9'-Di-cis-zeta-carotene + 2-Demethylmenaquinone 8 <=> 2-Demethylmenaquinol 8 + 7,9,9'-tricis-Neurosporene (rxn37054)
- 2-Demethylmenaquinone 8 + 7,9,9'-tricis-Neurosporene <=> 7,9,7',9'-Tetra-cis-lycopene + 2-Demethylmenaquinol 8 (rxn37059)
- 9,9'-Di-cis-zeta-carotene + 2 2-Demethylmenaquinone 8 <=> 7,9,7',9'-Tetra-cis-lycopene + 2 2-Demethylmenaquinol 8 (rxn37129, EC 1.3.5.6)
- Shikimate + 2-Demethylmenaquinone 8 <=> 3-Dehydroshikimate + 2-Demethylmenaquinol 8 (rxn37549, EC 1.1.5.8)
- 2 S-Adenosyl-L-methionine + 2-Demethylmenaquinone 8 + Reduced-flavodoxins <=> S-Adenosyl-homocysteine + L-Methionine + 5'-Deoxyadenosine + Oxidized-flavodoxins + 2-demethyl-8-methylmenaquinone-8 (rxn41820, EC 2.1.1.gk)